SynGO synapse annotation of Rapgef4
GO-CAM causal activity model. Organism: Rattus norvegicus.
Rationale: Figure 1: immunofluorescence staining of endogenous Epac2 (aka. cAMP-GEFII, gene RAPGEF4) in cultured cortical pyramidal neurons showed partial co-localization with presynaptic marker Bassoon (BSN) and postsynaptic marker PSD95 (DLG4). While most of the manuscript describes postsynaptic functions of Epac2, various assays seemed to corroborate additional localization to the presynapse that was observed in Figure 1. Figure 2: "To determine whether 8-CPT affects the morphology of presynaptic terminals, we visualized presynaptic active zones with an antibody to bassoon. Epac2 activation significantly reduced the extent of presynaptic overlap with spines, as revealed by quantification of the intensity of bassoon immunofluorescence overlapping with individual spines (P < 0.001; Supplementary Fig. 7), suggesting that pre-postsynaptic apposition was reduced and synapses were weaker. These effects on spine/bassoon overlap were occluded by Epac2 RNAi (Supplementary Fig. 7). Incubation with 8-CPT also caused a reduction in bassoon-immunoreactive cluster size (Supplementary Fig. 7), indicating a potential presynaptic effect." Figure 4: "Incubation of neurons with 8-CPT (50 μM, 1 h) resulted in a robust reduction in the mean amplitudes (34%) and frequency (59%) of AMPAR-mediated mEPSCs (P < 0.05; Fig. 4a), resulting in a shift in the distribution of mEPSC amplitudes toward smaller values. RNAi knockdown of Epac2 in postsynaptic neurons prevented 8-CPT from reducing the basal mean mEPSC amplitude (Fig. 4a), confirming the Epac2 specificity of the 8-CPT effect. RNAi expression did not increase the mean amplitude or frequency of AMPAR mEPSCs, consistent with our immunostaining data. Notably, the presence of RNAi in the postsynaptic cell did not affect the 8-CPT-dependent reduction in mEPSC frequency (P < 0.01), suggesting that these effects were caused by activation of presynaptic Epac2, dissociating the pre- and postsynaptic actions of Epac2.". Experimental description: M&M: "Dissociated cultures of primary cortical neurons were prepared from embryonic day 18 (E18) Sprague-Dawley rat embryos and cultured as described previously" antibody source is not mentioned, only "We purchased Epac2 monoclonal and polyclonal antibodies"
Gene products: Rapgef4

Annotated activities:
1. activity of Rapgef4 [PMID 19734897]
   occurs in: presynapse (part of glutamatergic synapse (part of cerebral cortex)) [PMID 19734897]